Operon: pgi to yugN operon
Species: Bacillus subtilis 168
Database: SubtiWiki

Genes in order:
1. pgi (BSU_31350): glucose-6-phosphate isomerase
2. yugM (BSU_31340): unknown
3. yugN (BSU_31330): unknown
